S1PR5 (Homo sapiens): relations recorded in Comparative Toxicogenomics Database
Gene-to-gene relations here were derived automatically, often by joining two papers through a shared chemical. They need not mean that one gene acts on the other.

S1PR5 has its expression controlled by NOG [PMID 27188386].
S1PR5 has its state changed by SPHK1 [PMID 22251058, 26045781, 30102254].
S1PR5 is affected by 17beta-estradiol [PMID 23019147]; 2,3,7,8-tetrachlorodibenzodioxine [PMID 23152189, 26290441]; 5-aza-2'-deoxycytidine [PMID 23300844]; Arsenic [PMID 21291286]; Arsenic Trioxide [PMID 26705709]; Diallyl sulfide [PMID 36758788]; N(alpha)-methyl-L-tryptophan [PMID 31054353]; S-(1,2-dichlorovinyl)-L-cysteine [PMID 35811015]; aflatoxin B1 [PMID 30157460]; benzo[a]pyrene [PMID 27901495]; bis(2-ethylhexyl) phthalate [PMID 31163220]; cannabidiol [PMID 33244087]; cisplatin [PMID 23300844, 27392435]; diallyl disulfide [PMID 36758788]; dorsomorphin [PMID 27188386]; endocannabinoid [PMID 30102254]; entinostat [PMID 26272509, 27188386]; formaldehyde [PMID 20655997]; hydrogen peroxide [PMID 20044591]; lipopolysaccharide [PMID 35811015]; panobinostat [PMID 26272509, 27188386]; sphingosine 1-phosphate; trichostatin A [PMID 24935251]; triclosan [PMID 30510588]; valproic acid [PMID 23179753, 24383497, 24935251, 25979313, 27188386, 28001369].
S1PR5 is affected by vorinostat [PMID 27188386].